One subsystem of Zymomonas mobilis ZM4 (BioModels BIOMD0000001088), a genome-scale metabolic model of Zymomonas mobilis: 1 reaction and 3 genes.
The model assigns no subsystems; reactions are grouped by the KEGG pathway of their KEGG reaction, so a group may be only a fragment of its pathway.

reaction | equation | compartment | EC | gene rule | PMID
alcohol dehydrogenase | NAD+; NAD; Nicotinamide adenine dinucleotide; DPN; Diphosphopyridine nucleotide; Nadide; beta-NAD+ + trans-3-Chloro-2-propene-1-ol; trans-3-Chloroallyl alcohol -> NADH; DPNH; Reduced nicotinamide adenine dinucleotide + H+;Hydron + trans-3-Chloroallyl aldehyde; trans-3-Chloro-2-propenal | cytoplasm | 1.1.1.1 | (P20368 and P0DJA2) or Q5NLR4 | -

Genes: P20368, P0DJA2, Q5NLR4

Subsystem: Chloroalkane and chloroalkene degradation